Reaction: NADH (MNXM10) + (2E)-geranial (MNXM1368412) + H(+) (MNXM1) = NAD(+) (MNXM8) + (-)-thujan-3-ol (MNXM97633)
Mass and charge balanced.
Compounds:
- NADH (MNXM10; chebi:57945), C21H27N7O14P2, charge -2, SMILES NC(=O)C1=CN([C@@H]2O[C@H](COP(=O)([O-])OP(=O)([O-])OC[C@H]3O[C@@H](N4C=NC5=C4N=CN=C5N)[C@H](O)[C@@H]3O)[C@@H](O)[C@H]2O)C=CC1
- (2E)-geranial (MNXM1368412; chebi:16980), C10H16O, charge 0, SMILES CC(C)=CCC/C(C)=C/C=O
- H(+) (MNXM1; mnx:PROTON), H, charge 1, SMILES [H+]
- NAD(+) (MNXM8; chebi:57540), C21H26N7O14P2, charge -1, SMILES NC(=O)C1=CC=C[N+]([C@@H]2O[C@H](COP(=O)([O-])OP(=O)([O-])OC[C@H]3O[C@@H](N4C=NC5=C4N=CN=C5N)[C@H](O)[C@@H]3O)[C@@H](O)[C@H]2O)=C1
- (-)-thujan-3-ol (MNXM97633; metacycM:CPD-14065), C10H18O, charge 0, SMILES CC(C)[C@]12C[C@H](O)[C@H](C)[C@@H]1C2

The same reaction in each source database:
- ModelSEED: NAD + (-)-thujan-3-ol = NADH + H+ + Geranial

Names: alcohol dehydrogenase [NAD(P)+]; ALCOHOL-DEHYDROGENASE-NADP+-RXN.c.metaexp.CPD-14065_GERANIAL_NAD_NADH; alcohol dehydrogenase [NAD(P)]; alcohol:NAD(P)+ oxidoreductase; aldehyde reductase (NADPH/NADH); retinal reductase; alcohol dehydrogenase [NAD(P)(+)]
EC numbers: 1.1.1.71 (alcohol dehydrogenase [NAD(P)(+)])
Source identifiers: ModelSEED rxn36009
MetaNetX MNXR181344
